Pathway figure: BCKA oxidation
Paper: Tissue-specific characterization of mitochondrial branched-chain keto acid oxidation using a multiplexed assay platform. Emma J. Goldberg, et al. Biochem J. ;476(10):1521-1537. PMC7071349, Figure 1
Automatic matches of the figure's words to Homo sapiens gene names (unchecked): KLC1

Caption: BCAA/BCKA catabolic pathway resulting in TCA cycle intermediates. Complete oxidation of all three BCKAs in isolated mitochondria requires a carboxylase reaction. This reaction is either carried out by methylcrotonyl-CoA carboxylase (KIC; reaction indicated by ‘1’ in the figure) or propionyl-CoA carboxylase (KMV and KIV; reaction indicated by ‘2’ in the figure). Both enzymes are biotin-dependent enzymes that use bicarbonate to catalyze carboxylation in an ATP-dependent reaction. Unlike biotin, which is bound to the matrix enzymes, both ATP and bicarbonate are depleted from the mitochondrial matrix during the isolation procedure.
